Pathway: L-cysteine biosynthesis
Organism: Mycobacterium tuberculosis (strain ATCC 25618 / H37Rv)

Class: Amino-acid biosynthesis

Member: S-sulfocysteine synthase, gene cysK2 (Rv0848), UniProt Q79FV4, EC 2.8.5.1, 2.5.1.65
  O-phospho-L-serine + thiosulfate => S-sulfo-L-cysteine + phosphate [RHEA:52420] PMID:25022854
  O-phospho-L-serine + hydrogen sulfide + H(+) => L-cysteine + phosphate [RHEA:10252] PMID:25022854
  Cofactors: pyridoxal 5'-phosphate
  Evidence for the pathway: curator inference (PMID:25022854)
Member: O-phosphoserine sulfhydrylase, gene cysM (Rv1336), UniProt P9WP53, EC 2.5.1.113
  [CysO sulfur-carrier protein]-C-terminal-Gly-aminoethanethioate + O-phospho-L-serine + H(+) = [CysO sulfur-carrier protein]-Gly-NH-CH2-C(O)-S-L-Cys + phosphate [RHEA:48740] PMID:18799456, PMID:18842002, PMID:19101553
  Cofactors: pyridoxal 5'-phosphate
  Function: Catalyzes the formation of a covalent CysO-cysteine adduct via a sulfur transfer, using the thiocarboxylated sulfur carrier protein CysO-COSH as sulfur donor and O-phospho-L-serine (OPS) as sulfur acceptor. Can also use sodium sulfide as sulfur donor in vitro, albeit with less efficiency, but not thiosulfate or thio-nitro-benzoate. O-acetylserine (OAS) is a very poor substrate in comparison with OPS. May be of particular importance for cysteine biosynthesis in the persistent phase of M.tuberculosis.
Member: Sulfur carrier protein CysO, gene cysO (Rv1335), UniProt P9WP33
  Function: In its thiocarboxylated form (CysO-COSH), is the sulfur donor in the CysM-dependent cysteine biosynthetic pathway. May be of particular importance for cysteine biosynthesis in the persistent phase of M.tuberculosis.
Member: CysO-cysteine peptidase, gene mec (Rv1334), UniProt P9WHS1, EC 3.13.1.6
  [CysO sulfur-carrier protein]-Gly-NH-CH2-C(O)-S-L-Cys + H2O = [CysO sulfur-carrier protein]-C-terminal Gly-Gly + L-cysteine + H(+) [RHEA:48732] PMID:16104727
  Cofactors: Zn(2+)
  Regulation: Inhibited by EDTA in vitro.
  Function: Protease that hydrolyzes the covalent CysO-cysteine adduct synthesized by CysM to release L-cysteine and regenerate CysO.

Sub-pathway: L-cysteine from L-homocysteine and L-serine
Step 1 of 2: Cystathionine beta-synthase, gene cbs (Rv1077), UniProt P9WP51, EC 4.2.1.22
  L-homocysteine + L-serine => L,L-cystathionine + H2O [RHEA:10112] PMID:35749503
  Cofactors: pyridoxal 5'-phosphate
  Regulation: Allosterically activated by S-adenosyl-methionine/AdoMet.
  Function: Hydro-lyase catalyzing the first step of the transsulfuration pathway, where the hydroxyl group of L-serine is displaced by L-homocysteine in a beta-replacement reaction to form L-cystathionine, the precursor of L-cysteine (PubMed:35749503). This catabolic route allows the elimination of L-methionine and the toxic metabolite L-homocysteine (PubMed:35749503). Also capable of generating lanthionine and hydrogen sulfide (PubMed:35749503).
  Evidence for the pathway: experimental (PMID:35749503)

Sub-pathway: L-cysteine from L-serine
Step 1 of 2: Serine acetyltransferase, gene cysE (Rv2335), UniProt P95231, EC 2.3.1.30
  L-serine + acetyl-CoA = O-acetyl-L-serine + CoA [RHEA:24560]
  Location: Cytoplasm
Step 2 of 2: O-acetylserine sulfhydrylase, gene cysK1 (Rv2334), UniProt P9WP55, EC 2.5.1.47
  O-acetyl-L-serine + hydrogen sulfide = L-cysteine + acetate [RHEA:14829] PMID:17567578
  Cofactors: pyridoxal 5'-phosphate
  Regulation: Competitively inhibited by a four-residue peptide derived from the C-terminus of serine acetyltransferase (CysE). This suggests that CysK1 may associate with CysE in vivo to form a bi-enzyme complex, in which the OASS activity is down-regulated.
